MNXR120768: reaction in the MetaNetX namespace

Reaction: O-(S-19-(4-hydroxyphenyl)-nonadecanoylpantetheine-4'-phosphoryl)serine residue (MNXM1091426) + H2O (WATER) = 19-(4-hydroxyphenyl)nonadecanoate (MNXM162734) + a holo-[4-hydroxyphenylalkanoate synthase] (MNXM162918) + H(+) (MNXM1)
Mass and charge balanced.
Compounds:
- O-(S-19-(4-hydroxyphenyl)-nonadecanoylpantetheine-4'-phosphoryl)serine residue (MNXM1091426; chebi:133301), C39H65N3O10PS*2, charge -1, SMILES [*]N[C@@H](COP(=O)([O-])OCC(C)(C)[C@@H](O)C(=O)NCCC(=O)NCCSC(=O)CCCCCCCCCCCCCCCCCCC1=CC=C(O)C=C1)C([*])=O
- H2O (WATER; mnx:WATER), H2O, charge 0, SMILES [H]O[H]
- 19-(4-hydroxyphenyl)nonadecanoate (MNXM162734; chebi:91236), C25H41O3, charge -1, SMILES O=C([O-])CCCCCCCCCCCCCCCCCCC1=CC=C(O)C=C1
- a holo-[4-hydroxyphenylalkanoate synthase] (MNXM162918; metacycM:PKS15-1), C14H25N3O8PS*2, charge -1, SMILES [*]N[C@@H](COP(=O)([O-])OCC(C)(C)[C@@H](O)C(=O)NCCC(=O)NCCS)C([*])=O
- H(+) (MNXM1; mnx:PROTON), H, charge 1, SMILES [H+]
EC numbers: 3.1.2.M1

The same reaction in each source database:
- MetaCyc RXN-17237: 19-(4-hydroxyphenyl)nonadecanoyl-[4-hydroxyphenylalkanoate synthase] + H2O => 19-(4-hydroxyphenyl)nonadecanoate + a holo-[4-hydroxyphenylalkanoate synthase] + H+
